Antibiotic biosynthesis in Streptomyces peucetius

Class: Antibiotic biosynthesis

Member: Amino sugar nitrososynthase DnmZ, gene dnmZ, UniProt A0A0R4I990, EC 1.14.13.-
  Cofactors: FAD
  Function: Nitrososynthase involved in the biosynthesis of baumycin (PubMed:23885759). Catalyzes the double-oxidation of TDP-L-epi-vancosamine to TDP-L-epi-vancosonitrose (PubMed:23885759). The rapid turnover of TDP-L-epi-vancosamine suggests that this compound, or a closely related analog, is the natural substrate for DnmZ (PubMed:23885759). Can also catalyze the double-oxidation of TDP-L-evernosamine to TDP-L-evernitrosose (PubMed:23885759).
  Evidence for the pathway: curator inference (PMID:23885759)
